Organism: Rattus norvegicus
Source: PhosphoSitePlus regulatory sites

Modified sites with a known effect (1):
- S91 phosphorylation: SQVSRKAsSWNREEK | domain Septin | function: intracellular localization | PMID 15107017

Protein: Septin3 (septin 3)
Protein type: Cell cycle regulation; Cytoskeletal; Hydrolase
UniProt: Q9WU34
